Signaling with Wnt (Canonical) ( Mammalian Wnt signaling pathway Diagram )

Organism: Homo sapiens
Source: INOH (Pathway Commons 12) MI0018527

References, PMID: 15473860

Child pathways:
- Stabilization and accumulation of cytoplasmic beta-catenin (Canonical) ( Mammalian Wnt signaling pathway Diagram ) (followed by: )

Steps, following the curated links (steps without a link are placed after those that make their inputs):

1. Translocation
beta-catenin [cytosol] → beta-catenin [nucleus]
Where:
  beta-catenin: family of Homo sapiens CTNNB1; Caenorhabditis elegans wrm-1; Drosophila melanogaster arm; Xenopus laevis ctnnb1.L
References, PMID: 15473860
Next: step 3, step 9

2. Dissociation
Groucho:TCF → Groucho + TCF
Takes place in: nucleus
Where:
  Groucho:TCF = complex of TCF, Groucho
  TCF: family of Homo sapiens TCF7, LEF1, TCF7L2, TCF7L1; Caenorhabditis elegans pop-1; Drosophila melanogaster pan; Xenopus laevis tcf7l1.L
  Groucho: family of Homo sapiens TLE4, TLE3, TLE2, TLE1; Caenorhabditis elegans unc-37; Xenopus laevis tle4.S
References, PMID: 15473860
Follows, from another pathway: Signaling without Wnt (Canonical) ( Mammalian Wnt signaling pathway Diagram )
Next: step 3, step 9

3. Binding
TCF + beta-catenin → beta-catenin:TCF {form 1}
Takes place in: nucleus
Where:
  beta-catenin:TCF {form 1} = complex of TCF, beta-catenin
References, PMID: 15473860
Next: step 4

4. Binding
beta-catenin:TCF {form 1} + Wnt target gene {form 1} → beta-catenin:TCF and DNA {form 1}
Takes place in: nucleus
Where:
  Wnt target gene {form 1} = complex of regulatory region of Wnt target gene (IGS_0000036), coding region of Wnt target gene (IMR_0100839)
  beta-catenin:TCF and DNA {form 1} = complex of beta-catenin:TCF {form 1}, Wnt target gene {form 1}
References, PMID: 15473860
Next: step 5, step 6, step 8, step 7

5. Binding
Legless + Pygopus + beta-catenin:TCF {form 1} → Pygopus:Legless:beta-catenin:TCF
Takes place in: nucleus
Where:
  Legless: any of BCL9
  Pygopus: any of PYGO2, PYGO1
  Pygopus:Legless:beta-catenin:TCF = complex of Pygopus, beta-catenin:TCF {form 1}, Legless
References, PMID: 11955446, 15473860, 12015286, 11988739

6. Transcription
Template: coding region of Wnt target gene (IMR_0100839)
Product: transcript of Wnt target gene (IGS_0000037) (RNA)
Takes place in: nucleus
References, PMID: 15473860

7. Binding
CBP + beta-catenin → CBP:beta-catenin {form 2}
Takes place in: nucleus
Where:
  CBP: any of EP300, CREBBP
  CBP:beta-catenin {form 2} = complex of beta-catenin, CBP
References, PMID: 10775268, 10769018, 15473860

8. Binding
Brg1 (SMARCA4) + beta-catenin:TCF {form 1} → Brg1:beta-catenin:TCF
Takes place in: nucleus
Where:
  Brg1:beta-catenin:TCF = complex of beta-catenin:TCF {form 1}, Brg1 (SMARCA4)
References, PMID: 15473860, 11532957

9. Binding
Smad4 + beta-catenin + TCF → beta-catenin:TCF:Smad4 {form 1}
Takes place in: nucleus
Where:
  Smad4: any of SMAD4
  beta-catenin:TCF:Smad4 {form 1} = complex of TCF, Smad4, beta-catenin
References, PMID: 14755243, 10693808, 10890911, 15292219
Next: step 10

10. Binding
beta-catenin:TCF:Smad4 {form 1} + Wnt and TGF-beta target gene {form 2} → beta-catenin:TCF and DNA {form 3}
Takes place in: nucleus
Where:
  Wnt and TGF-beta target gene {form 2} = complex of regulatory region of Wnt and TGF-beta target gene (IGS_0000036), coding region of Wnt and TGF-beta target gene (IMR_0100839)
  beta-catenin:TCF and DNA {form 3} = complex of beta-catenin:TCF:Smad4 {form 1}, Wnt and TGF-beta target gene {form 2}
References, PMID: 14755243, 10693808, 10890911, 15292219
Next: step 11

11. Transcription
Template: coding region of Wnt and TGF-beta target gene (IMR_0100839)
Product: transcript of Wnt and TGF-beta target gene (IGS_0000037) (RNA)
Takes place in: nucleus
References, PMID: 14755243, 10693808, 10890911, 15292219

12. Binding
Arrow/LRP5/6 [plasma membrane (integral to plasma membrane)] + Wnt {palmitoylated} [extracellular region] + Frizzled [plasma membrane (integral to plasma membrane)] → Wnt:Frizzled:Arrow/LRP5/6 [plasma membrane]
Where:
  Arrow/LRP5/6: family of Homo sapiens LRP6, LRP5; Drosophila melanogaster arr
  Wnt: family of Homo sapiens WNT10A, WNT1, WNT5B, WNT7A, WNT8A, WNT11, WNT10B, WNT7B, WNT4, WNT3A, WNT3, WNT9B, WNT9A, WNT8B, WNT2B, WNT2, WNT16, WNT5A, WNT6; Caenorhabditis elegans mom-2; Drosophila melanogaster wg
  Frizzled: family of Homo sapiens O16147, FZD9, FZD7, FZD1, FZD8, FZD2, FZD10, FZD5, FZD4, FZD3, FZD6; Drosophila melanogaster fz2
  Wnt:Frizzled:Arrow/LRP5/6 = complex of Wnt {palmitoylated}, Arrow/LRP5/6, Frizzled
References, PMID: 15473860, 12205098, 8717036, 11029008, 11029007, 11029006
Follows, from another pathway: Wnt secretory pathway (Canonical) ( Mammalian Wnt signaling pathway Diagram )

Members (sub-pathways included) (62): APC, AXIN1, AXIN2, BCL9, CREBBP, CSNK1E, CTNNB1, DVL1, DVL1P1, DVL2, DVL3, EP300, FRAT1, FRAT2, FZD1, FZD10, FZD2, FZD3, FZD4, FZD5, FZD6, FZD7, FZD8, FZD9, GSK3B, IGS_0000036, IGS_0000037, IMR_0100839, LEF1, LRP5, LRP6, O16147, PYGO1, PYGO2, SMAD4, SMARCA4, TCF7, TCF7L1, TCF7L2, TLE1, TLE2, TLE3, TLE4, WNT1, WNT10A, WNT10B, WNT11, WNT16, WNT2, WNT2B, WNT3, WNT3A, WNT4, WNT5A, WNT5B, WNT6, WNT7A, WNT7B, WNT8A, WNT8B, WNT9A, WNT9B
Drosophila melanogaster genes: Apc, Axn, arm, arr, dsh, fz2, pan, wg
Xenopus laevis genes: apc.L, axin1.L, csnk1e.L, ctnnb1.L, frat2.S, tcf7l1.L, tle4.S
Caenorhabditis elegans genes: apr-1, mom-2, pop-1, unc-37, wrm-1